MNXR116881: RXN-11360.c

Reaction: S-adenosyl-L-homocysteine + methyl gibberellin A20 + H(+) = S-adenosyl-L-methionine + Gibberellin A20
Mass and charge balanced.
EC numbers: 2.1.1; 2.1.1.-

The same reaction in each source database:
- MetaCyc RXN-11360: S-adenosyl-L-methionine + gibberellin A20 => methyl gibberellin A20 + S-adenosyl-L-homocysteine
- ModelSEED rxn21728 (RXN-11360.c): S-Adenosyl-L-methionine + Gibberellin 20 = S-Adenosyl-homocysteine + GA20 methyl ester
